Relations of Homo sapiens RABL2B in Comparative Toxicogenomics Database, through Pathway Commons
This database curates links between chemicals and genes. Its gene-to-gene pairs are inferred by rule, often only because both genes are linked to the same chemical, so the cited papers may not show a direct effect.

RABL2B is affected by CGP 52608 [PMID 28238834]; Resveratrol [PMID 23557933]; acrylamide [PMID 32763439]; aflatoxin B1 [PMID 27153756]; cadmium atom [PMID 35301059]; cobalt dichloride [PMID 19376846]; dicrotophos [PMID 28302478]; gallic acid [PMID 34408198]; urethane [PMID 28818685]; zoledronic acid [PMID 28871336].
RABL2B is in a complex with RORA.